Subunit: RAD51C
Organism: Homo sapiens

Complexes listed under this subunit:
RAD51C-XRCC3 complex: RAD51C, XRCC3 [CORUM, Compleat, ComplexPortal, KEGG-MEDICUS, hu.MAP, hu.MAP2; PMID 11842113, 15037616, 11751635, 34311385, 11331762, 14755292, 23149936]